SKIL: pathway-derived functional interactions
Reactome functional interaction network. Organism: Homo sapiens.

SKIL acts on [catalysis, same complex, shared input] RPS27A, UBA52, UBB, UBC.
SKIL is acted on by [activation] CDH1.
SKIL is acted on by [expression control] E2F1, EGR1, ESR1, NR3C1.
SKIL is functionally linked, without direction, to [same complex, shared input] NCOR1, NCOR2, SMAD2, SMAD3, SMAD4.
SKIL is functionally linked, without direction, to [same complex] HDAC1, HDAC2, RBBP4, RBBP7, SAP18, SAP30, SIN3A, SIN3B.